TPP regulon
Bifidobacterium dentium Bd1, RegPrecise 3

Biological process: Thiamine biosynthesis
Effector: Thiamine pyrophosphate
Regulator family: RF00059
Regulog: TPP - Bifidobacteriaceae
Regulator type: RNA regulatory element
Size: 12 genes in 5 operons
Method: comparative genomics reconstruction; positions are relative to the first gene's start codon

Regulated operons:
- thiS-thiF-thiG. Element: GCACAACCGAACGGG... at -440 (score 40). Genes: thiS (BDP_0149): Sulfur carrier protein ThiS; thiF (BDP_0148): Sulfur carrier protein adenylyltransferase ThiF; thiG (BDP_0147): Thiazole biosynthesis protein ThiG.
- ykoE-ykoD-ykoC. Element: CTGTCACAGACACGG... at -134 (score 55.9). Genes: ykoE (BDP_1328): Substrate-specific component YkoE of thiamin-regulated ECF transporter for HydroxyMethylPyrimidine; ykoD (BDP_1327): Duplicated ATPase component YkoD of energizing module of thiamin-regulated ECF transporter for HydroxyMethylPyrimidine; ykoC (BDP_1326): Transmembrane component YkoC of energizing module of thiamin-regulated ECF transporter for HydroxyMethylPyrimidine.
- tenA2. Element: CGGGCACAGACACGG... at -165 (score 55.2). Genes: tenA2 (BDP_2140): Thiaminase II (EC 3.5.99.2).
- tenA. Element: CGGCGTAATGCAGGG... at -107 (score 62.7). Genes: tenA (BDP_1341): Thiaminase II (EC 3.5.99.2).
- thiM-thiEC-thiD-COG0011. Element: TGTACATGCAGGGGA... at -103 (score 57.4). Genes: thiM (BDP_1597): Hydroxyethylthiazole kinase (EC 2.7.1.50); thiEC (BDP_1598): Thiamin-phosphate pyrophosphorylase (EC 2.5.1.3) / Thiamin biosynthesis protein ThiC; thiD (BDP_1599): Phosphomethylpyrimidine kinase (EC 2.7.4.7); COG0011 (BDP_1600): Thiamin/hydroxymethyl pyrimidine-binding protein-like, putative.
